Pathway: glycolysis
Organism: Methylorubrum populi (strain ATCC BAA-705 / NCIMB 13946 / BJ001) (Methylobacterium populi)

Class: Carbohydrate degradation

Sub-pathway: pyruvate from D-glyceraldehyde 3-phosphate
Step 2 of 5: Phosphoglycerate kinase, gene pgk (Mpop_2324), UniProt B1Z980, EC 2.7.2.3
  (2R)-3-phosphoglycerate + ATP = (2R)-3-phospho-glyceroyl phosphate + ADP [RHEA:14801]
  Location: Cytoplasm
  Evidence for the pathway: by sequence model
Step 3 of 5: 2,3-bisphosphoglycerate-dependent phosphoglycerate mutase, gene gpmA (Mpop_2434), UniProt B1ZA86, EC 5.4.2.11
  (2R)-2-phosphoglycerate = (2R)-3-phosphoglycerate [RHEA:15901]
  Function: Catalyzes the interconversion of 2-phosphoglycerate and 3-phosphoglycerate.
  Evidence for the pathway: by sequence model
Step 4 of 5: Enolase, gene eno (Mpop_2907), UniProt B1ZEJ8, EC 4.2.1.11
  (2R)-2-phosphoglycerate = phosphoenolpyruvate + H2O [RHEA:10164]
  Cofactors: Mg(2+)
  Location: Cytoplasm. Secreted. Cell surface
  Function: Catalyzes the reversible conversion of 2-phosphoglycerate (2-PG) into phosphoenolpyruvate (PEP). It is essential for the degradation of carbohydrates via glycolysis.
  Evidence for the pathway: by sequence model
